Ortholog: envelysin
KEGG ortholog K19957
Symbol: HE
EC: 3.4.24.12

## Functional classification
  KEGG Orthology (KO) > Brite Hierarchies > Protein families: metabolism > Peptidases and inhibitors
  Enzymes > 3. Hydrolases > 3.4  Acting on peptide bonds (peptidases) > 3.4.24  Metalloendopeptidases > 3.4.24.12  envelysin
  Peptidases and inhibitors > Metallo peptidases > Family M10

## References
  Lepage T and Gache C. Early expression of a collagenase-like hatching enzyme gene in the sea urchin embryo. EMBO J 9:3003-12 (1990) PMID:2167841
  Nomura K et al. The specificity of sea urchin hatching enzyme (envelysin) places it in the mammalian matrix metalloproteinase family. Biochemistry 30:6115-23 (1991) PMID:1711895
